Curated chemical-gene interactions, Comparative Toxicogenomics Database
Organism: Homo sapiens

The compound results in decreased expression of mRNA:
- FLG, IVL, KRT1, KRT10, LORICRIN, PSORS1C2 (PMID 9219563)
- DAB2, GDF15, MAP2K6, VIM (PMID 12773770)

The compound results in increased expression of mRNA:
- BMP4, CDKN2A, MT3 (PMID 12773770)
- ESR2 (PMID 18585445)

The compound results in increased degradation of protein:
- PML (PMID 28784659)

Interactions in context:
- [Atrazine co-treated with the compound] results in increased expression of ACE mRNA (PMID 18585445)
- [Atrazine co-treated with the compound] results in increased expression of ADCYAP1 mRNA (PMID 18585445)
- [Atrazine co-treated with the compound] results in increased expression of BCL2L2 mRNA (PMID 18585445)
- [Atrazine co-treated with the compound] results in increased expression of BSG mRNA (PMID 18585445)
- [Atrazine co-treated with the compound] results in increased expression of BTG1 mRNA (PMID 18585445)
- [Atrazine co-treated with the compound] results in increased expression of CASP1 mRNA (PMID 18585445)
- [Atrazine co-treated with the compound] results in increased expression of CCL7 mRNA (PMID 18585445)
- [Atrazine co-treated with the compound] results in increased expression of CCNB1 mRNA (PMID 18585445)
- [Atrazine co-treated with the compound] results in increased expression of CD28 mRNA (PMID 18585445)
- [Atrazine co-treated with the compound] results in increased expression of CDH6 mRNA (PMID 18585445)
- [Atrazine co-treated with the compound] results in increased expression of CDKN1B mRNA (PMID 18585445)
- [Atrazine co-treated with the compound] results in increased expression of CDKN1C mRNA (PMID 18585445)
- [Atrazine co-treated with the compound] results in increased expression of CNIH2 mRNA (PMID 18585445)
- [Atrazine co-treated with the compound] results in increased expression of CRIP1 mRNA (PMID 18585445)
- [Atrazine co-treated with the compound] results in increased expression of CSF3R mRNA (PMID 18585445)
- [Atrazine co-treated with the compound] results in increased expression of CSTB mRNA (PMID 18585445)
- [Atrazine co-treated with the compound] results in increased expression of CTNNA1 mRNA (PMID 18585445)
- [Atrazine co-treated with the compound] results in increased expression of CXCR2 mRNA (PMID 18585445)
- [Atrazine co-treated with the compound] results in increased expression of CXCR4 mRNA (PMID 18585445)
- [Atrazine co-treated with the compound] results in increased expression of CYP8B1 mRNA (PMID 18585445)
- [Atrazine co-treated with the compound] results in increased expression of DFFA mRNA (PMID 18585445)
- [Atrazine co-treated with the compound] results in increased expression of DNAJC1 mRNA (PMID 18585445)
- [Atrazine co-treated with the compound] results in increased expression of DSG1A mRNA (PMID 18585445)
- [Atrazine co-treated with the compound] results in increased expression of DVL3 mRNA (PMID 18585445)
- [Atrazine co-treated with the compound] results in increased expression of EPHA1 mRNA (PMID 18585445)
- [Atrazine co-treated with the compound] results in increased expression of EPHA7 mRNA (PMID 18585445)
- [Atrazine co-treated with the compound] results in increased expression of EPHB2 mRNA (PMID 18585445)
- [the compound co-treated with Atrazine] results in increased expression of ESR2 mRNA (PMID 18585445)
- [Atrazine co-treated with the compound] results in increased expression of FGF10 mRNA (PMID 18585445)
- [Atrazine co-treated with the compound] results in increased expression of FOXC1 mRNA (PMID 18585445)
- [Atrazine co-treated with the compound] results in increased expression of FRZB mRNA (PMID 18585445)
- [Atrazine co-treated with the compound] results in increased expression of FST mRNA (PMID 18585445)
- [Atrazine co-treated with the compound] results in increased expression of FZD8 mRNA (PMID 18585445)
- [Atrazine co-treated with the compound] results in increased expression of GNB5 mRNA (PMID 18585445)
- [Atrazine co-treated with the compound] results in increased expression of HINT1 mRNA (PMID 18585445)
- [Atrazine co-treated with the compound] results in increased expression of IL1R1 mRNA (PMID 18585445)
- [Atrazine co-treated with the compound] results in increased expression of IL5RA mRNA (PMID 18585445)
- [Atrazine co-treated with the compound] results in increased expression of IRAK1 mRNA (PMID 18585445)
- [Atrazine co-treated with the compound] results in increased expression of IRS4 mRNA (PMID 18585445)
- [Atrazine co-treated with the compound] results in increased expression of ITGA7 mRNA (PMID 18585445)
- [Atrazine co-treated with the compound] results in increased expression of LAMA2 mRNA (PMID 18585445)
- [Atrazine co-treated with the compound] results in increased expression of LAMA4 mRNA (PMID 18585445)
- [Atrazine co-treated with the compound] results in increased expression of LAMB1 mRNA (PMID 18585445)
- [Atrazine co-treated with the compound] results in increased expression of LAMP2 mRNA (PMID 18585445)
- [Atrazine co-treated with the compound] results in increased expression of MAPKAPK2 mRNA (PMID 18585445)
- [Atrazine co-treated with the compound] results in increased expression of MATN1 mRNA (PMID 18585445)
- [Atrazine co-treated with the compound] results in increased expression of MKI67 mRNA (PMID 18585445)
- [Atrazine co-treated with the compound] results in increased expression of MMP15 mRNA (PMID 18585445)
- [Atrazine co-treated with the compound] results in increased expression of NCAM1 mRNA (PMID 18585445)
- [Atrazine co-treated with the compound] results in increased expression of NEK3 mRNA (PMID 18585445)
- [Atrazine co-treated with the compound] results in increased expression of NID2 mRNA (PMID 18585445)
- [Atrazine co-treated with the compound] results in increased expression of PDCD1 mRNA (PMID 18585445)
- [Atrazine co-treated with the compound] results in increased expression of PDCD2 mRNA (PMID 18585445)
- [Atrazine co-treated with the compound] results in increased expression of PHEX mRNA (PMID 18585445)
- [Atrazine co-treated with the compound] results in increased expression of PPARG mRNA (PMID 18585445)
- [Atrazine co-treated with the compound] results in increased expression of PTPN5 mRNA (PMID 18585445)
- [Atrazine co-treated with the compound] results in increased expression of PTPRA mRNA (PMID 18585445)
- [Atrazine co-treated with the compound] results in increased expression of RBL1 mRNA (PMID 18585445)
- [Atrazine co-treated with the compound] results in increased expression of RBL2 mRNA (PMID 18585445)
- [Atrazine co-treated with the compound] results in increased expression of RELB mRNA (PMID 18585445)
- [Atrazine co-treated with the compound] results in increased expression of ROBO1 mRNA (PMID 18585445)
- [Atrazine co-treated with the compound] results in increased expression of SELPLG mRNA (PMID 18585445)
- [Atrazine co-treated with the compound] results in increased expression of SEMA5A mRNA (PMID 18585445)
- [Atrazine co-treated with the compound] results in increased expression of SEPTIN7 mRNA (PMID 18585445)
- [Atrazine co-treated with the compound] results in increased expression of SERPINE1 mRNA (PMID 18585445)
- [Atrazine co-treated with the compound] results in increased expression of SERPINF2 mRNA (PMID 18585445)
- [Atrazine co-treated with the compound] results in increased expression of SFRP2 mRNA (PMID 18585445)
- [Atrazine co-treated with the compound] results in increased expression of SH2B3 mRNA (PMID 18585445)
- the compound inhibits the reaction [SLC20A1 protein results in increased uptake of Phosphates] (PMID 17494632)
- SLC34A2 protein results in increased uptake of the compound (PMID 20510259)
- [Atrazine co-treated with the compound] results in increased expression of SMAD2 mRNA (PMID 18585445)
- [Atrazine co-treated with the compound] results in increased expression of SPTAN1 mRNA (PMID 18585445)
- [Atrazine co-treated with the compound] results in increased expression of TIAM1 mRNA (PMID 18585445)
- [Atrazine co-treated with the compound] results in increased expression of TLE3 mRNA (PMID 18585445)
- [Atrazine co-treated with the compound] results in increased expression of TMSB4X mRNA (PMID 18585445)
- [Atrazine co-treated with the compound] results in increased expression of TNFAIP6 mRNA (PMID 18585445)
- [Atrazine co-treated with the compound] results in increased expression of UGT2B5 mRNA (PMID 18585445)
- [Atrazine co-treated with the compound] results in increased expression of UMOD mRNA (PMID 18585445)
- [Atrazine co-treated with the compound] results in increased expression of VCL mRNA (PMID 18585445)
- [Atrazine co-treated with the compound] results in increased expression of WNT2B mRNA (PMID 18585445)
- [Atrazine co-treated with the compound] results in increased expression of XIAP mRNA (PMID 18585445)

Effects on cell and tissue processes:
- the compound inhibits the reaction [SLC20A1 protein results in increased phosphate ion transmembrane transport], in Oocytes (PMID 17494632)
- Adenosine Triphosphate inhibits the reaction [the compound inhibits the reaction [[Calcium results in increased positive regulation of ATPase-coupled calcium transmembrane transporter activity] which results in increased chemical synthesis of Adenosine Triphosphate]], in Blood Platelets, Intracellular Membranes (PMID 7673132)
- the compound inhibits the reaction [[Calcium results in increased positive regulation of ATPase-coupled calcium transmembrane transporter activity] which results in increased chemical synthesis of Adenosine Triphosphate], in Blood Platelets, Intracellular Membranes (PMID 7673132)
- Calcium inhibits the reaction [the compound inhibits the reaction [[Calcium results in increased positive regulation of ATPase-coupled calcium transmembrane transporter activity] which results in increased chemical synthesis of Adenosine Triphosphate]], in Blood Platelets, Intracellular Membranes (PMID 7673132)
- Thapsigargin inhibits the reaction [the compound inhibits the reaction [[Calcium results in increased positive regulation of ATPase-coupled calcium transmembrane transporter activity] which results in increased chemical synthesis of Adenosine Triphosphate]], in Blood Platelets, Intracellular Membranes (PMID 7673132)
- the compound affects positive regulation of DNA-binding transcription factor activity, in Keratinocytes, Cell Line (PMID 9219563)
- [the compound affects positive regulation of DNA-binding transcription factor activity] which results in decreased expression of IVL mRNA, in Keratinocytes, Cell Line (PMID 9219563)
- the compound results in decreased positive regulation of keratinocyte differentiation, in Keratinocytes, Cell Line (PMID 9219563)

Compound: Arsenates (MeSH D001149)
